Pathway: Nitrogen metabolism
Organism: Mycolicibacterium gilvum (strain PYR-GCK) (Mycobacterium gilvum (strain PYR-GCK))

Class: Nitrogen metabolism

Member: Peroxynitrite isomerase 1, gene Mflv_0302, UniProt A4T0W5, EC 5.99.-.-
  peroxynitrite => nitrate [RHEA:63116]
  Cofactors: heme b
  Evidence for the pathway: by sequence model
Member: Peroxynitrite isomerase 2, gene Mflv_1642, UniProt A4T7H3, EC 5.99.-.-
  peroxynitrite => nitrate [RHEA:63116]
  Cofactors: heme b
  Function: Heme-binding protein able to scavenge peroxynitrite and to protect free L-tyrosine against peroxynitrite-mediated nitration, by acting as a peroxynitrite isomerase that converts peroxynitrite to nitrate. Therefore, this protein likely plays a role in peroxynitrite sensing and in the detoxification of reactive nitrogen and oxygen species (RNS and ROS, respectively). Is able to bind nitric oxide (NO) in vitro, but may act as a sensor of peroxynitrite levels in vivo.
  Evidence for the pathway: by sequence model
